Organism: Homo sapiens
Assembly: Heterodimer

Components:
1. XBP1 (X-box-binding protein 1, UniProt P17861), 1 copy
2. ATF6B (Cyclic AMP-dependent transcription factor ATF-6 beta, UniProt Q99941), 1 copy

Evidence: physical interaction evidence used in manual assertion (ECO:0000353); intact:EBI-26586894
References: PMID 17765680, PMID 28186491, PMID 23661758, PMID 32046286

Complex: bZIP transcription factor complex, ATF6B-XBP1
Complex Portal accession: CPX-6600
Also called: ATF6beta-XBP1 transcription factor complex

Transcription factor complex which binds to a specific DNA consensus sequence to regulate transcription. The DNA recognition sequence depends on the composition of the bZIP dimer with the complex either binding to the preferred region of one of the partners or to a novel bZIP cognate site. ATF6 is a master regulator of one of the three main branches of the endoplasmic reticulum (ER) unfolded protein response, regulating numerous genes that restore ER protein-folding capacity, after which it is rapidly degraded. ATF6B can bind to and transcriptionally induce many of the same genes as ATF6, but is a much weaker transcriptional activator and may primarily act as a modulator of ATF6.

Properties: Dimerization is mediated by the basic leucine-zipper (bZIP) 60-80 amino acid domain, consisting of a highly conserved DNA binding basic region and a more diversified leucine zipper dimerization region. The latter domain adopts an alpha helical structure where leucine, or leucine-like, side chains line up on the same side of the helix and interact with the alpha helix of the leucine zipper of the other family member to enable dimer formation.

Gene Ontology: RNA polymerase II transcription regulatory region sequence-specific DNA binding (GO:0000977); RNA polymerase II transcription regulator complex (GO:0090575); nucleus (GO:0005634); DNA-binding transcription factor activity, RNA polymerase II-specific (GO:0000981); regulation of transcription by RNA polymerase II (GO:0006357); ATF6-mediated unfolded protein response (GO:0036500)